Hydroxycinnamic Acid Amide Pathway in Plant Immunity
The Role of Hydroxycinnamic Acid Amide Pathway in Plant Immunity. Saifei Liu, et al. Front Plant Sci. 2022;13:922119. PMC9257175, F2

Mechanisms of HCAs/HCAAs enhancing plant resistance. After pathogen infection, elevation of plant endogenous hormones stimulates the production of HCAs/HCAAs. Rapid transcriptional reprogramming of genes encoding biosynthetic enzymes for HCAAs is one of the mechanisms of plant defense responses. Glutathione S-transferase (GST) may act as an amide carrier protein for HCAAs translocation to the plasma membrane, then deposited on the cell wall. Under the action of MATE, HCAAs move to the leaf surface, thereby inhibiting spore germination. Exogenous HCAs/HCAAs treatment stimulated a series of plant immune responses, such as plant hormones (JA, SA, and ABA) levels are elevated, SA and JA stimulate resistance responses in plants. HCAs/HCAAs stimulated stomata opening and closing, which may be achieved by controlling the content of ABA. HCAs/HCAAs also stimulate the production of lignin, callose, and ROS. The stimulation of these immune responses increases the resistance of plants to pathogens.
